Banerjee2008 - Immunotherapy with interleukin-2: A study based on mathematical modeling (BioModels MODEL2001130001)

Organism: Homo sapiens
Publication: doi:10.2478/v10006-008-0035-6

The role of interleukin-2 (IL-2) in tumor dynamics is illustrated through mathematical modeling, using delay differential equations with a discrete time delay (a modified version of the Kirshner-Panetta model). Theoretical analysis gives an expression for the discrete time delay and the length of the time delay to preserve stability. Numerical analysis shows that interleukin-2 alone can cause the tumor cell population to regress.
Keywords: effector cells, tumor cells, interleukin-2, discrete time delay.

Compartments: compartment (size 1)

Species
- x: initial 0
- y: initial 0.05
- z: initial 0.005

Reactions
1. Formartion of effector cell: (nothing) => x
   modifiers: y (raises the rate), z (raises the rate)
   rate = compartment * Function_for_formation_of_effector_cell(c, y, p1, x, z, g1, s1)
2. Induction for the formation of tumor cell: (nothing) => y
   rate = compartment * Function_for_induction_of_tumor_cell(r2, b, y)
3. Removal of tumor cell by the action of effector cell and interleukin: y => (nothing)
   modifier: x (raises the rate)
   rate = compartment * Function_for_removal_of_tumor_cell_by_the_action_of_effector_cell_and_interleukin(a, x, y, g2)
4. Increase in the concentration of IL-2 at the site of tumor: (nothing) => z
   modifiers: x (raises the rate), y (raises the rate)
   rate = compartment * Function_for_increase_in_the_concentration_of_interleukin_at_the_site_of_tumor(p2, x, y, g3, s2)
5. Removal of the interleukin production: z => (nothing)
   rate = compartment * Function_for_removal_of_interleukin_production(mu_3, z)
6. Dissociation of effector celln from tumor surrounding: x => (nothing)
   rate = compartment * Function_for_dissociation_of_effector_cell_from_tumor_surrounding(mu_2, x)

Functions
- Function_for_formation_of_effector_cell(c, y, p1, x, z, g1, s1) = c * y + p1 * x * z / (g1 + z) + s1
- Function_for_removal_of_tumor_cell_by_the_action_of_effector_cell_and_interleukin(a, x, y, g2) = a * x * y / (g2 + y)
- Function_for_dissociation_of_effector_cell_from_tumor_surrounding(mu_2, x) = mu_2 * x
- Function_for_induction_of_tumor_cell(r2, b, y) = r2 * (1 - b * y) * y
- Function_for_increase_in_the_concentration_of_interleukin_at_the_site_of_tumor(p2, x, y, g3, s2) = p2 * x * y / (g3 + y) + s2
- Function_for_removal_of_interleukin_production(mu_3, z) = mu_3 * z

Parameters
c = 0.0056; s1 = 0; s2 = 0.05; p1 = 0.69167; g1 = 0.02; mu_2 = 0.1667; r2 = 1; b = 1; a = 5.5556; g2 = 0.0001; mu_3 = 55.556; p2 = 27.778
g3 = 1e-06